Organism: Euryarchaeota archaeon (strain ADurb.Bin009)

Member: Metallopterin-dependent ergothioneine synthase, gene BWX50_00020, UniProt A0A1V6KBG7, EC 2.8.1.-
  hercynine + L-cysteine => ergothioneine (thione form) + L-alanine [RHEA:85587] PMID:36186560
  Cofactors: [4Fe-4S] cluster, Mo-bis(molybdopterin guanine dinucleotide), W-bis(molybdopterin guanine dinucleotide), pyridoxal 5'-phosphate
  Evidence for the pathway: experimental (PMID:36186560)

Pathway: ergothioneine biosynthesis (amino-acid biosynthesis) in Euryarchaeota archaeon (strain ADurb.Bin009).
